A lipid-related gene of Rattus norvegicus (LIPID MAPS Proteome Database).

Summary: forms a dimer with the retinoic acid receptor and other nuclear receptors; enhances retinoic acid receptor, thyroid hormone receptor, and vitamin D receptor transcriptional regulation activities [RGD, Feb 2006]
Function: Nuclear hormone receptor. Involved in the retinoic acid response pathway. Binds 9-cis retinoic acid (9C-RA).
Similarity: Belongs to the nuclear hormone receptor family. NR2 subfamily. {ECO:0000305}.
Similarity: Contains 1 nuclear receptor DNA-binding domain. {ECO:0000255 PROSITE-ProRule:PRU00407}.
Subcellular Location: Nucleus.
KEGG pathways: Adipocytokine signaling pathway; Non-small cell lung cancer; Pathways in cancer; PPAR signaling pathway; Small cell lung cancer; Thyroid cancer; Thyroid hormone signaling pathway; Transcriptional misregulation in cancer
Reactome pathways: Gene Expression; Generic Transcription Pathway; Nuclear Receptor transcription pathway
GO function: 9-cis retinoic acid receptor activity (IDA); protein heterodimerization activity (IDA); retinoic acid receptor binding (IDA); sequence-specific DNA binding (IEA); steroid hormone receptor activity (IEA); thyroid hormone receptor binding (IDA); thyroid hormone receptor coactivator activity (IDA); vitamin D receptor binding (IDA); zinc ion binding (IEA)
GO process: positive regulation of receptor activity (IDA); regulation of myelination (IDA); retinoic acid receptor signaling pathway (IDA)
GO component: nucleus (IEA)
Domains: Nuclear hormone receptor, ligand-binding; Nuclear hormone receptor, ligand-binding, core; Retinoid X receptor/HNF4; Steroid hormone receptor; Zinc finger, NHR/GATA-type; Zinc finger, nuclear hormone receptor-type

The entry described above is Rxrb, retinoid X receptor beta (Rattus norvegicus).